A KEGG ortholog group

[Reactions catalysed]
Maleylpyruvate <=> 3-Fumarylpyruvate (R03868)

[Pathways]
Tyrosine metabolism (map00350)
Metabolic pathways (map01100)
Microbial metabolism in diverse environments (map01120)

[Functional classification]
Enzymes > 5. Isomerases > 5.2  cis-trans-Isomerases > 5.2.1  cis-trans Isomerases (only sub-subclass identified to date) > 5.2.1.4  this ortholog

Name of this ortholog: maleylpyruvate isomerase
KEGG ortholog K16163
EC: 5.2.1.4

[Cross-references]
COG: COG1687
GO: 0050077

[References]
Feng J et al. The gene ncgl2918 encodes a novel maleylpyruvate isomerase that needs mycothiol as cofactor and links mycothiol biosynthesis and gentisate assimilation in Corynebacterium glutamicum. J Biol Chem 281:10778-85 (2006) doi:10.1074/jbc.M513192200
